Candidate Homo sapiens genes, from OCR of the figure and alias matching: PTH, CASR, CYP24A1, FGF23, VDR, DBP
Candidate Mus musculus genes, from OCR of the figure and alias matching: Pth, Casr, Cyp24a1, Fgf23, Vdr, Dbp

Caption: The endocrinology of vitamin D. The left panel depicts the essentials of the endocrine synthesis, metabolism and action of vitamin D. The key enzyme in the synthesis of the active, vitamin D receptor-(VDR) interacting metabolite, 1,25-dihydroxyvitamin D, is the CYP27b1-hydroxylase. In normal human endocrine physiology the CYP27b1-hydroxylase is expressed principally in the kidney but also in the placenta. The catabolic CYP24a1-24-hydroxylase is ubiquitously distributed among human tissues and serves to inactivate 25-hydroxyvitamin D and 1,25-dihydroxyvitamin D. The right panel shows the endocrine responses of the vitamin D pathway to a hypocalcemic challenge and the human host's use of the skeleton to restore blood calcium levels back to normal. Abbreviations include: CaSR, calcium sensing receptor; PTH, parathyroid hormone; PTH/PTHrP, receptor for PTH and parathyroid hormone-related protein; DBP, serum vitamin D binding protein; RXR, retinoid X receptor; VDRE, vitamin D response element; Ca2+, calcium ion; PO43−, phosphate ion; RANKL, receptor activator of nuclear factor kappa-B ligand; FGF23, fibroblast growth factor-23. Figure adapted with the permission of the original authors.
Paper: Redefining Human Vitamin D Sufficiency: Back to the Basics. John S. Adams, et al. Bone Res. 2013 Mar;1(1):2-10. PMC4180627, F1
Pathway figure: The endocrinology of vitamin D
